Regulon: UreR regulon
Species: Burkholderia pseudomallei K96243
Database: RegPrecise 3
Regulator family: GntR/Others
Regulator locus tag: BPSL2947
Regulog: UreR - Burkholderia
Regulator type: Transcription factor
Size: 4 genes in 2 operons
Method: comparative genomics reconstruction; positions are relative to the first gene's start codon

Regulated operons:
Operon ureR
  Sites: ACTGGTCAGACCAGT at -203 (score 5.9); GCCGGTCAGACCGCG at -30 (score 4.4)
  ureR (BPSL2947): Transcriptional regulator, GntR family
Operon dctA-allH-ureH
  Sites: CGCGGTCTGACCGGC at -230 (score 4.4); ACTGGTCTGACCAGT at -57 (score 5.9)
  dctA (BPSL2946): C4-dicarboxylate transport protein
  allH (BPSL2945): Allantoicase (EC 3.5.3.4)
  ureH (BPSL2944): Ureidoglycolate hydrolase (EC 3.5.3.19)
